Text mining of the figure suggests these Homo sapiens genes: KDR, VEGFD, VEGFB, VEGFA, PGF, VEGFC, RHOC, CTNNB1

Caption: RhoC maintains vascular homeostasis through regulation of endothelial VEGF signaling. VEGF signals through VEGFR-2 to activate the GTP-bound form of RhoC. Active RhoC promotes nuclear stabilization of β-catenin, which acts as a transcription factor to increase the expression of cyclin D1, drive cell cycle progression, and stimulate endothelial cell proliferation. RhoC negatively regulates VEGF-induced vascular permeability by decreasing phosphorylation of PLC-γ1 and phosphorylation of eNOS (peNOS) to reduce intracellular cellular Ca2+ release. Stress-induced protein kinase p38 MAPKs are also downregulated by RhoC. Endothelial cell migration is negatively controlled by RhoC through a decreased activation of the Ras–Raf–MEK–MAPK signaling pathway. Specifically, RhoC reduces phosphorylation of p38 MAPKs and ERK1/2 along with that of downstream MLC2 to negatively modulate endothelial cell proliferation. Our data suggests RhoC regulates the phosphorylation of VEGFR-2.
Paper: RhoC maintains vascular homeostasis by regulating VEGF-induced signaling in endothelial cells. Luke H. Hoeppner, et al. J Cell Sci. 2015 Oct 1;128(19):3556-3568. PMC4647168, F8
Pathway figure: RhoC maintains vascular homeostasis through regulation of endothelial VEGF signaling
